Ligand: teneligliptin
Type: synthetic organic, approved drug

Targets:
- dipeptidyl peptidase 4 [DPP4] (inhibitor, inhibition, selective; pIC50 9.4; human; PMID 22959556)
- dipeptidyl peptidase 8 [DPP8] (inhibitor, inhibition; pIC50 6.6; human; PMID 22959556)
- dipeptidyl peptidase 9 [DPP9] (inhibitor, inhibition; pIC50 6.3; human; PMID 22959556)